dioctanoylglycerol (cpd41592) in ModelSEED biochemistry

formula C11H20O4R2, charge 0; SMILES *OCC(COC(=O)CCCCCCC)O*

Synonyms: dicaprilin; dicapryloylglycerol; dioctanoin

ChEBI 88066

Formed in:
- H2O + Tricaprilin <=> H+ + octanoate + dioctanoylglycerol (rxn52521)
Consumed in:
- H2O + dioctanoylglycerol <=> H+ + octanoate + octanoylglycerol (rxn52525)